Myh10 (MGI:MGI:1930780)
Organism: Mus musculus
Type: Gene Ontology causal activity model

Annotated activities:
- Myh10 has ADP binding [GO_REF:0000008]
- Myh10 has ATP binding [GO_REF:0000008]
- Myh10 has actin filament binding [GO_REF:0000008]
- Myh10 has microfilament motor activity [GO_REF:0000008]
- Myh10 acts causally upstream of or within neuron migration (occurs in cerebellum granule cell layer; results in movement of granule cell) [PMID 15034141]
- Myh10 acts causally upstream of or within third ventricle development (results in development of 3rd ventricle) [PMID 11283949]
- Myh10 acts causally upstream of or within cardiac myofibril assembly (occurs in heart; occurs in cardiac muscle cell) [PMID 9356462]
- Myh10 acts causally upstream of or within cerebellar Purkinje cell layer development (results in development of cerebellum Purkinje cell layer) [PMID 16481398]
- Myh10 acts causally upstream of or within exocytosis [PMID 14617807]
- Myh10 acts causally upstream of or within heart development [PMID 25807483]
- Myh10 acts causally upstream of or within neuron migration (occurs in 4th ventricle) [PMID 10712438]
- Myh10 acts causally upstream of or within mitotic cytokinesis (occurs in cardiac muscle cell; occurs in left ventricle cardiac muscle) [PMID 12893741]
- Myh10 acts causally upstream of or within regulation of cell shape [PMID 16895968]
- Myh10 acts causally upstream of or within myofibril assembly (occurs in heart; occurs in cardiac muscle cell) [PMID 10712438]
- Myh10 acts causally upstream of or within brain development (results in development of 4th ventricle) [PMID 16481398]
- Myh10 acts causally upstream of or within retina development in camera-type eye (results in development of retina) [PMID 9356462]
- Myh10 acts causally upstream of or within neuron migration (occurs in facial nucleus; results in movement of CNS neuron (sensu Vertebrata)) [PMID 15034141]
- Myh10 acts causally upstream of or within neuron migration (occurs in 3rd ventricle) [PMID 11283949]
- Myh10 acts causally upstream of or within actin filament-based movement [GO_REF:0000008]
- Myh10 acts causally upstream of or within adult heart development (results in development of left ventricle cardiac muscle) [PMID 12893741]
- Myh10 acts causally upstream of or within neuromuscular process controlling balance [PMID 16481398]
- Myh10 acts causally upstream of or within plasma membrane repair [PMID 14617807]
- Myh10 acts causally upstream of or within substrate-dependent cell migration, cell extension [PMID 14699073]
- Myh10 acts causally upstream of or within lateral ventricle development (results in development of lateral ventricle) [PMID 10712438]
- Myh10 acts causally upstream of or within mitotic cytokinesis [GO_REF:0000008]
- Myh10 acts causally upstream of or within adult heart development (results in development of heart) [PMID 10712438, PMID 12893741]
- Myh10 acts causally upstream of or within nuclear migration (occurs in myoblast) [PMID 16895968]
- Myh10 acts causally upstream of or within in utero embryonic development [PMID 12893741]
- Myh10 acts causally upstream of or within neuron projection development (occurs in neuron) [PMID 15880105]
- Myh10 acts causally upstream of or within aorta development [PMID 25807483]
- Myh10 acts causally upstream of or within brain development (results in development of cerebellum Purkinje cell layer) [PMID 16481398]
- Myh10 acts causally upstream of or within fourth ventricle development (results in development of 4th ventricle) [PMID 16481398]
- Myh10 acts causally upstream of or within cell population proliferation (occurs in heart; acts on population of cardiac muscle cell) [PMID 12893741]
- Myh10 acts causally upstream of or within axonogenesis (occurs in CNS neuron (sensu Vertebrata)) [PMID 11283949]
- Myh10 acts causally upstream of or within cardiac septum development [PMID 25807483]
- Myh10 acts causally upstream of or within coronary vasculature development [PMID 25807483]
- Myh10 acts causally upstream of or within neuron migration (occurs in pontine nucleus; results in movement of CNS neuron (sensu Vertebrata)) [PMID 15034141]
- Myh10 acts causally upstream of or within ventricular cardiac muscle cell development (occurs in left ventricle cardiac muscle; results in development of cardiac muscle cell) [PMID 12893741]
- Myh10 acts causally upstream of or within axon guidance [PMID 15880105]
- Myh10 acts causally upstream of or within actin cytoskeleton organization [PMID 16249236]
- Myh10 has protein binding [PMID 12724421]
- Myh10 has protein binding; input Myl7 [PMID 15663482]
Other statements:
- Myh10 (located in axon (part of neuron)) [PMID 15880105]
- Myh10 (located in cell cortex (part of oocyte)) [PMID 9725909]
- Myh10 (located in cell cortex (part of skeletal muscle tissue)) [PMID 8482409]
- Myh10 (located in cytoplasm (part of blood cell)) [PMID 15177565]
- Myh10 (located in cytoplasm (part of cardiac muscle cell)) [PMID 12893741]
- Myh10 (located in cytoplasm (part of myoblast)) [PMID 16895968]
- Myh10 (located in cytoplasm (part of oocyte)) [PMID 9725909]
- Myh10 (located in cytoplasm (part of skeletal muscle tissue)) [PMID 8482409]
- Myh10 (located in cytoplasm) [PMID 12724421]
- Myh10 (located in cytoplasmic side of plasma membrane (part of myoblast)) [PMID 16895968]
- Myh10 (located in dendritic spine (part of cerebellum Purkinje cell layer; part of Purkinje cell)) [PMID 16481398]
- Myh10 (located in growth cone (part of neuron)) [PMID 15880105]
- Myh10 (located in neuromuscular junction) [PMID 16012337]
- Myh10 (located in neuron projection (part of Purkinje cell; part of cerebellum Purkinje cell layer)) [PMID 16481398]
- Myh10 (located in neuronal cell body (part of cerebellum Purkinje cell layer; part of Purkinje cell)) [PMID 16481398]
- Myh10 (located in spindle (part of oocyte)) [PMID 9725909]
- Myh10 (located in stress fiber (part of cardiac muscle cell)) [PMID 12893741]
- Myh10 (located in stress fiber) [PMID 14699073]
- Myh10 (part of myosin II complex) [PMID 21126233]
- Myh10 (part of myosin complex (part of brain)) [PMID 9356462]
- Myh10 (part of myosin complex (part of cardiac muscle tissue)) [PMID 8482409]
- Myh10 (part of myosin complex (part of cerebellum)) [PMID 8482409]
- Myh10 (part of myosin complex (part of heart)) [PMID 9356462]
- Myh10 (part of myosin complex (part of liver)) [PMID 8482409]
- Myh10 (part of myosin complex (part of lung)) [PMID 9356462]
- Myh10 (part of myosin complex (part of metanephros)) [PMID 9356462]
- Myh10 (part of myosin complex (part of oocyte)) [PMID 9725909]
- Myh10 (part of myosin complex (part of skeletal muscle tissue)) [PMID 8482409]
- Myh10 (part of myosin complex (part of telencephalon)) [PMID 8482409]
- Myh10 (part of myosin complex (part of thymus)) [PMID 8482409]
- mitotic cytokinesis (occurs in left ventricle cardiac muscle) [PMID 12893741]
- myofibril assembly (occurs in heart) [PMID 10712438]